Caption: Regulation of symbiotic nodule development in legumes. Rhizobia produce Nod-factors, which activate a signaling cascade leading to phosphorylation of the MtIPD3/LjCYCLOPS TF by CCaMK. MtIPD3/LjCYCLOPS and cytokinin-dependent pathway activate the expression of the NIN gene and other genes involved in the legume–rhizobia symbiosis. NSP1 and NSP2 TFs act downstream of MtIPD3/LjCYCLOPS, and NSP1 is able to bind to the promoter of the NIN gene. A MYB coiled-coil type transcription factor IPN2 (Interacting Protein of NSP2) interacts with NSP1 and NSP2 to activate NIN expression [,]. The NSP2 transcripts are post-transcriptionally regulated by miR171. The KNOX3 TF activates cytokinin biosynthesis genes, IPT3 and LOG2, during nodulation, and other factors contribute to activation of cytokinin biosynthesis at the very early stages of nodulation. The NIN TF directly induces the expression of NF-YA1 and NF-YB1 which regulate nodule development and emergence, as well as nodule meristem formation. NF-YA1 is targeted by miR169. NIN also activates the ASL18/LBD16 gene involved in the LR developmental program. ASL18/LBD16 forms complex with the NF-Y transcription factors to regulate both LR and nodule development by activating auxin biosynthesis. Other components of the root developmental program, including the PLT, SCR, SHR, and WOX5 TFs are also induced during nodule primordia development. MtNOOT1 and MtNOOT2 establish and maintain indeterminate nodule identity. NIN upregulates the level of miR172 which negatively regulates NNC1. NNC1 is а transcriptional repressor interacting with NIN and inhibit NIN activity. Both miR172 and NIN expression levels are negatively regulated by the autoregulation of nodulation (AON). NIN directly activates the expression of the CLE genes, including MtCLE13 in M. truncatula. In addition to NIN, the NLP TF activates the expression of the nitrate-induced CLE genes (MtCLE35 in M. truncatula) in response to the nitrate. The CLE peptides are produced in the root in response to rhizobia inoculation and the nitrate treatment and move to the shoot where they are recognized by their receptors, including the CLV1-like receptor kinase (MtSUNN in M. truncatula). Activation of the CLV1-like receptor kinase in the shoot triggers a negative feedback response, which inhibits subsequent nodulation on the root. MtCEP7 expression is also upregulated by NIN, and it positively regulates nodule development. The CEP peptides involved in nodulation are suggested to move from the root to the shoot, where they are recognized by their receptor (MtCRA2 in M. truncatula). MtCRA2-dependent signaling cascade upregulates and MtSUNN-dependent signaling cascade downregulates miR2111, which is a mobile miRNA transported from the shoot to the root. The TML transcripts, encoding an F-box-containing protein which negatively regulates nodulation, are the targets of miR2111 in the root. The GRAS TFs are highlighted by orange rectangles, the AP2/ERF TFs are highlighted by violet rectangles.
Paper: At the Root of Nodule Organogenesis: Conserved Regulatory Pathways Recruited by Rhizobia. Maria Lebedeva, et al. Plants (Basel). 2021 Dec;10(12):2654. PMC8705049, F1
Pathway figure: At the Root of Nodule Organogenesis: Conserved Regulatory Pathways Recruited by Rhizobia
